MNXR140186: RXN-10878.c

Reaction: adenosine 3',5'-bisphosphate + a 24-epibrassinolide sulfate = 3'-phosphoadenylyl sulfate + 24-epi-brassinolide
Not balanced or not checked.
Compounds:
- adenosine 3',5'-bisphosphate (MNXM1103458; chebi:58343), C10H11N5O10P2, charge -4, SMILES NC1=NC=NC2=C1N=CN2[C@@H]1O[C@H](COP(=O)([O-])[O-])[C@@H](OP(=O)([O-])[O-])[C@H]1O
- a 24-epibrassinolide sulfate (MNXM14425; metacycM:24-Epibrassinolide-Sulfates), C28H44O6*4, charge 0, SMILES [*]O[C@@H]([C@H](O[*])[C@@H](C)C1CC[C@H]2C3COC(=O)[C@H]4C[C@H](O[*])[C@H](O[*])C[C@]4(C)C3CC[C@]12C)[C@H](C)C(C)C
- 3'-phosphoadenylyl sulfate (MNXM1104555; chebi:58339), C10H11N5O13P2S, charge -4, SMILES NC1=NC=NC2=C1N=CN2[C@@H]1O[C@H](COP(=O)([O-])OS(=O)(=O)[O-])[C@@H](OP(=O)([O-])[O-])[C@H]1O
- 24-epi-brassinolide (MNXM1108442; chebi:27722), C28H48O6, charge 0, SMILES CC(C)[C@@H](C)[C@@H](O)[C@H](O)[C@@H](C)[C@H]1CC[C@H]2[C@@H]3COC(=O)[C@H]4C[C@H](O)[C@H](O)C[C@]4(C)[C@H]3CC[C@]12C
EC numbers: 2.8.2.M2

The same reaction in each source database:
- MetaCyc RXN-10878: 3'-phosphoadenylyl-sulfate + 24-epibrassinolide => adenosine 3',5'-bisphosphate + a 24-epibrassinolide sulfate
- ModelSEED rxn21176 (RXN-10878.c): 3-phosphoadenylylsulfate + 24-epi-Brassinolide = Adenosine 3-5-bisphosphate + 24-Epibrassinolide-Sulfates
